Polyprenylphosphate-glucose (cpd12391) in ModelSEED biochemistry

formula C11H19O9PR, charge -1, mass 395.0; SMILES *C/C(C)=C/COP(=O)([O-])O[C@@H]1O[C@H](CO)[C@@H](O)[C@H](O)[C@H]1O

Synonyms: beta-D-glucosyl polyprenyl phosphate

KEGG C03799; MetaCyc POLYPRENYLPHOSPHATE-GLUCOSE

Formed in:
- UDP-glucose + H+ + Polyprenyl phosphate <=> UDP + Polyprenylphosphate-glucose (rxn06338, EC 2.4.1.78)
- H+ + Polyprenyl phosphate + UDP-GLUCOSE <=> UDP + Polyprenylphosphate-glucose (rxn17614, EC 2.4.1.78)